EC 2.7.11.11: cAMP-dependent protein kinase (BRENDA) (part 1 of 9)

Protein in Homo sapiens: PRKACA (P17612) [Agustin 2000, Desseyn 2000, Maldonado 1988, Huang 2016, Luzi 2018, Madsen 2016]; PRKACG (P22612), PRKACB (P22694) [Beebe 1990]; PRKACG (P22612) [Reinton 1998]; studied in [Biondi 2003, Soulsby 2005, Kuznetsov 2004, Rapacciuolo 2003, Piontek 2003, Sewer 2003, Alfthan 2004, Gardner 2004, D'Souza 2005, Horner 2005, Zhang 2006, Lee 2004, Tian 2004, Howe 2005, Zhang 2004, Conran 2007, Humphries 2007, Borthwick 2007, Cheng 2006, Shemetov 2008, Taylor 2008, Kleiveland 2008, Larsen 2008, Islam 2008, Dammer 2008]; studied in [Chatelier 2008, Farquhar 2008, Das 2008, Dai 2008, Desiniotis 2010, Papa 2010, Komal 2015, Liu 2015]; 2 isozymes PKAI and PKAII [Orstavik 2005]; bovine catalytic subunit C and human regulatory subunits RI and RII [Viste 2005]; PKIA (P61925) [Gerlits 2013]; PRKACA (P17612) (cAMP-dependent protein kinase catalytic subunit alpha) [Sormus 2019]; Prkaca (P05132) [Takahashi 2017]; PRKACA (P17612), PRKACB (P22694) (PRKACA (P17612): cAMP-dependent protein kinase catalytic subunit alpha; PRKACB (P22694): cAMP-dependent protein kinase catalytic subunit beta) [Soberg 2017]
Reaction and mechanism in Homo sapiens: ATP + a [protein]-(L-serine/L-threonine) = ADP + a [protein]-(L-serine/L-threonine) phosphate (catalytic mechanism) [Kuznetsov 2004]
Natural substrates and products in Homo sapiens: the enzyme plays a central role in the control of mammalian sperm capacitation and motility [Agustin 2000]; ATP + type III inositol 1,4,5-trisphosphate receptor -> ADP + phosphorylated type III inositol 1,4,5-trisphosphate receptor (i.e. IP3 receptor, recombinantly expressed in HEK cells, forms tetrameric Ca2+ channels in the endoplasmic reticulum) [Soulsby 2005]; ATP + beta-adrenergic receptor -> ADP + phosphorylated beta-adrenergic receptor (PKA phosphorylation mediates beta-1 adrenergic receptor endocytosis via the caveolae pathway) [Rapacciuolo 2003]; the enzyme interacts with the neuron cortex membrane protein gravin via Ca2+-independent binding to the regulatory RII enzyme subunit, gravin provides a platform to localize kinases, besides PKA also PKCalpha and PKCbetaII, in an isozyme-specific and activation-dependent manner at specific sites in neurons, gravin is strongly upregulated in cells during differentiation, overview [Piontek 2003]; ATP + mitogen-activated protein kinase phosphatase-1 -> ADP + phosphorylated mitogen-activated protein kinase phosphatase-1 (the enzyme enhances steroid hydroxylase CYP17 transcription via mitogen-activated protein kinase phosphatase-1 MKP-1 activation in H295R adrenocortical cells) [Sewer 2003]; ATP + merlin -> ADP + phosphorylated merlin (recombinant human substrate protein expressed in HEK-293 cells, activity of the catalytic subunit C, phosphorylation at Ser518 induces N-terminal binding of merlin to ezrin) [Alfthan 2004]; merlin acts as an PKA-anchoring protein being linked to the cAMP/PKA signaling pathway [Alfthan 2004]; ATP + beta1-adrenergic receptor -> ADP + phosphorylated beta1-adrenergic receptor (recombinant beta1-adrenergic receptor expressed in HEK-293 cell membranes, phosphorylation at Ser312 is essential for activation of endocytic recycling of the agonist-internalized beta1-adrenergic receptor, beta1-AR mutant S312A is not recycled, overview) [Gardner 2004]; ATP + claudin-3 -> ADP + phosphorylated claudin-3 (high activity in ovarian cancer cells with recombinantly overexpressed claudin-3, phosphorylation of claudin-3 affecting the barrier function with extracellular Ca2+, overview) [D'Souza 2005]; no activity with claudin-4 [D'Souza 2005]; ATP + G protein-coupled receptor GRK1 -> ADP + phosphorylated G protein-coupled receptor GRK1 (recombinant FLAG-tagged GRK1 expressed in HEK-293 cells, enzymatic inactivation of the receptor activity inhibiting rhodopsin phosphorylation) [Horner 2005]
Natural substrates and products in Homo sapiens: ATP + G protein-coupled receptor GRK7 -> ADP + phosphorylated G protein-coupled receptor GRK7 (recombinant FLAG-tagged GRK1 expressed in HEK-293 cells, enzymatic inactivation of the receptor activity inhibiting rhodopsin phosphorylation) [Horner 2005]; regulation of GRK1 and GRK7 by cAMP level during light and dark phases [Horner 2005]; ATP + [tau-protein] -> ADP + O-phospho-[tau-protein] [Zhang 2006]; PKA works coordinatedly with GSK3beta, EC 2.7.11.1, on tau phosphorylation [Zhang 2006]; ATP + histone deacetylase 8 -> ADP + phosphorylated histone deacetylase 8 (FLAG-tagged class 1 histone deacetylase HDAC8 expressed in HeLa cells via adenovirus infection, phosphorylation at Ser39 reduces the enzyme activity of HDAC8, hyperphosphorylation inhibits the enzyme) [Lee 2004]; ATP + BKCa channel ZERO -> ADP + phosphorylated BKCa channel ZERO (recombinant murine HA-tagged tetrameric protein expressed in HEK-293 cells, activity with wild-type and mutant Y334V channel tetramers, but no activity with S899A mutant, phosphorylation at Ser899 activates the channels, overview) [Tian 2004]; the enzyme plays a paradoxical role in cell motility facilitating and inhibiting actin cytoskeletal dynamics and cell migration, overview, the enzyme is regulated in a subcellular space during cell migration, regulatory subunits RII are enriched in protrusive cellular structures and pseudopodia formed during chemotaxis, anchoring of PKA inhibits pseudopod formation and cell migration, regulation of the process overview [Howe 2005]; inhibition of caspase-dependent spontaneous apoptosis via a cAMP-protein kinase A dependent pathway in neutrophils from sickle cell disease patients, overview [Conran 2007]; redox regulation of cAMP-dependent protein kinase signaling: kinase versus phosphatase inactivation, in HeLa cells PKA activity follows a biphasic response to thiol oxidation, overview [Humphries 2007]; cystic fibrosis results from mutations in the cystic fibrosis conductance regulator protein, CFTR, a cAMP/protein kinase A, PKA, and ATP-regulated Cl- channel, the formation of the cAMP/protein kinase A-dependent annexin 2 S100A10 complex with cystic fibrosis conductance regulator protein, CFTR, regulates CFTR channel function, overview, PKA regulates anx 2 and S100A10 cellular distribution in HNE cells, modulation of PKA activity alters localization and distribution of anx 2S100A10 in HNE cells, overview [Borthwick 2007]; cAMP-dependent PKA induces type I tumor necrosis factor receptor exosome-like vesicle release via anchoring of PKA regulatory subunit RIIbeta to A kinase-anchoring protein domains B and C of the guanine nucleotide exchange protein BIG2 [Islam 2008]
Natural substrates and products in Homo sapiens: ATP + NDUFS4 subunit of complex I -> ADP + phosphorylated NDUFS4 subunit of complex I (complex I is the NADH-ubiquinone oxidoreductase, E.C 1.6.5.3) [Papa 2010]; ATP + SP20 protein -> ADP + phosphorylated SP20 protein (i.e. TTYADFIASGRTGRRASIHD) [Gerlits 2013]; ATP + AID protein -> ADP + phosphorylated AID protein [Huang 2016]; ATP + bAD protein -> ADP + phosphorylated bAD protein [Huang 2016]; ATP + calpain 2 -> ADP + phosphorylated calpain 2 [Huang 2016]; ATP + CFTR protein -> ADP + phosphorylated CFTR protein [Huang 2016]; ATP + CREb protein -> ADP + phosphorylated CREb protein [Huang 2016]; ATP + GRK2 protein -> ADP + phosphorylated GRK2 protein [Huang 2016]; ATP + GSK3 protein -> ADP + phosphorylated GSK3 protein [Huang 2016]; ATP + HSL protein -> ADP + phosphorylated HSL protein [Huang 2016]; ATP + KCNN2 protein -> ADP + phosphorylated KCNN2 protein [Huang 2016]; ATP + NFAT2 protein -> ADP + phosphorylated NFAT2 protein [Huang 2016]; ATP + VASP protein -> ADP + phosphorylated VASP protein [Huang 2016]; ATP + alpha7 nicotinic acetylcholine receptor -> ADP + phosphorylated alpha7 nicotinic acetylcholine receptor (phosphorylation at Ser365) [Komal 2015]; ATP + c-Myc protein -> ADP + phosphorylated c-Myc protein [Liu 2015]; ATP + Kemptide -> ADP + phosphorylated Kemptide [Luzi 2018]; ATP + Rap1a -> ADP + phosphorylated Rap1a (phosphorylation of Rap1a on serine 180. Phosphorylation creates potential binding sites for the adaptor protein 14-3-3 that links Rap1 to the scaffold protein KSR. Because KSR can exist as a dimer with B-Raf, this provides Rap1 an indirect link to B-Raf and the MAP kinase cascade) [Takahashi 2017]; ATP + Rap1b -> ADP + phosphorylated Rap1b (phosphorylation of Rap1b on serine 179. Phosphorylation creates potential binding sites for the adaptor protein 14-3-3 that links Rap1 to the scaffold protein KSR) [Takahashi 2017]
Substrates and products in Homo sapiens: recognition motif and phosphorylation sequences, substrate binding structure, peptide binding in an extended conformation, N-terminal and C-terminal extensions bind pseudosubstrates [Biondi 2003]; ATP + type III inositol 1,4,5-trisphosphate receptor -> ADP + phosphorylated type III inositol 1,4,5-trisphosphate receptor (phosphorylation sites are Ser916, Ser934, and Ser1832, Ser934 is the most susceptible site) [Soulsby 2005]; ATP + LRRASLG -> ADP + LRRA-phosphoserine-LG (i.e. Kemptide, recombinant PKA catalytic subunit) [Kuznetsov 2004]; ATP + beta-adrenergic receptor -> ADP + phosphorylated beta-adrenergic receptor (mouse wild-type receptor, cytosolic phosphorylation domain near the transmembrane domains of the substrate, overview) [Rapacciuolo 2003]; ATP + mitogen-activated protein kinase phosphatase-1 -> ADP + phosphorylated mitogen-activated protein kinase phosphatase-1 (i.e. MKP-1) [Sewer 2003]; ATP + merlin -> ADP + phosphorylated merlin (a membrane/cytoskeleton linker protein, activity of the catalytic subunit C, phosphorylation at the N- and the C-terminus, e.g. at Ser518) [Alfthan 2004]; ATP + beta1-adrenergic receptor -> ADP + phosphorylated beta1-adrenergic receptor (phosphorylation at Ser312 in the third intracellular loop of the receptor protein by the PKA catalytic subunit) [Gardner 2004]; ATP + Kemptide -> ADP + phosphorylated Kemptide (activity of catalytic PKA subunit) [Viste 2005]; ATP + tyrosine hydroxylase -> ADP + phosphorylated tyrosine hydroxylase (activity of catalytic PKA subunit) [Viste 2005]; ATP + claudin-3 -> ADP + phosphorylated claudin-3 (recombinant GST-fusion claudin-3 expressed in Escherichia coli, phosphorylation at Thr192, activity of catalytic PKA subunit) [D'Souza 2005]; ATP + claudin-3 S199A -> ADP + phosphorylated claudin-3 S199A (recombinant GST-fusion claudin-3 mutant S199A expressed in Escherichia coli, phosphorylation at Thr192, activity of catalytic PKA subunit is lower compared to wild-type claudin-3) [D'Souza 2005]; no activity with claudin-4, poor activity with claudin-3 mutant T192A [D'Souza 2005]; ATP + G protein-coupled receptor GRK1 -> ADP + phosphorylated G protein-coupled receptor GRK1 (phosphorylation at Ser21, enzymatic inactivation of the receptor activity inhibiting rhodopsin phosphorylation, no activity with GRK1 mutant S21A) [Horner 2005]; ATP + G protein-coupled receptor GRK7 -> ADP + phosphorylated G protein-coupled receptor GRK7 (phosphorylation at Ser23 and Ser36, enzymatic inactivation of the receptor activity inhibiting rhodopsin phosphorylation, no activity with GRK1 mutants S23A/S36A and S23E/S36E) [Horner 2005]
Substrates and products in Homo sapiens: ATP + Kemptide -> ADP + phosphorylated Kemptide [Zhang 2006]; PKA catalyzes tau phosphorylation in brain, but phosphorylation of other proteins, EC 2.7.11.11, in different tissues [Zhang 2006]; ATP + histone deacetylase 8 -> ADP + phosphorylated histone deacetylase 8 (class 1 histone deacetylase HDAC8, recombinantly expressed FLAG-tagged GST-fusion substrate protein, Ser39 is the major phosphorylation site, low activity with HDAC8 mutant S39A) [Lee 2004]; ATP + BKCa channel ZERO -> ADP + phosphorylated BKCa channel ZERO (recombinant murine HA-tagged tetrameric protein expressed in HEK-293 cells, activity with wild-type and mutant Y334V channel tetramers, but no activity with S899A mutant, phosphorylation at Ser899, overview) [Tian 2004]; ATP + protein tyrosine phosphatase -> ADP + phosphorylated protein tyrosine phosphatase (i.e. PTP, contains a PEST motif) [Howe 2005]; ATP + VASP -> ADP + phosphorylated VASP (i.e. vasodilator-stimulated phosphoprotein) [Howe 2005]; ATP + histone 3s -> ADP + phosphorylated histone 3s (activity of the catalytic subunit Cgamma) [Zhang 2004]; ATP + Kemptide -> ADP + Kemptide phosphate (PKA-derived substrate, activity of the catalytic subunit Cgamma) [Zhang 2004]; ATP + RFARKGSLREKNV -> ADP + RFARKG-phosphoserine-LREKNV (protein kinase C-derived peptide, activity of the catalytic subunit Cgamma) [Zhang 2004]; ATP + RKRSRAE -> ADP + RKR-phosphoserine-RAE (cGPK-1-derived peptide, activity of the catalytic subunit Cgamma) [Zhang 2004]; ATP + RKRSRKE -> ADP + RKR-phosphoserine-RKE (cGPK-2-derived peptide, activity of the catalytic subunit Cgamma) [Zhang 2004]; ATP + RRLSSLRA -> ADP + RRL-phosphoserine-phosphoserine-LRA (S6 kinase-derived peptide, activity of the catalytic subunit Cgamma) [Zhang 2004]; substrate specificity, overview [Zhang 2004]; ATP + kemptide -> ADP + phospho-kemptide [Humphries 2007]; phosphorylated residue pThr197 not only facilitates the phosphoryl transfer reaction by stabilizing the transition state through electrostatic interactions but also strongly affects its essential protein dynamics as well as the active site conformation, overview, free energy difference is,1.4 kcal/mol, it is necessary that Asp166 is available as the catalytic base to accept the hydroxyl proton in the late stages of the phosphoryl transfer [Cheng 2006]; ATP + small heat shock protein HSP22 -> ADP + phosphorylated small heat shock protein HSP22 [Shemetov 2008]; ATP + PKA regulatory subunit IIalpha -> ADP + phosphorylated PKA regulatory subunit IIalpha [Taylor 2008]
Substrates and products in Homo sapiens: ATP + glycogen synthase kinase 3beta -> ADP + phosphorylated glycogen synthase kinase 3beta (phosphorylation of glycogen synthase kinase 3beta is carried out by the PKA type II isoform) [Kleiveland 2008]; ATP + histone -> ADP + phosphorylated histone [Larsen 2008]; ATP + Kemptide -> ADP + Kemptide phosphate [Larsen 2008, Farquhar 2008]; ATP + carboxyl-terminal binding protein 1 -> ADP + phosphorylated carboxyl-terminal binding protein 1 [Dammer 2008]; Ets2 is not a substrate for PKA [Das 2008]; ATP + Rap1a -> ADP + phosphorylated Rap1a (phosphorylation of Rap1a on serine 180) [Takahashi 2017]; ATP + Rap1b -> ADP + phosphorylated Rap1b (phosphorylation of Rap1b on serine 179) [Takahashi 2017]
Cofactors in Homo sapiens: cAMP [Agustin 2000, Desiniotis 2010]; cAMP (dependent on) [Beebe 1990]; ATP (binds between two lobes, directing the gamma-phosphate outwards while the adenine ring lies deep in the cleft between the lobes) [Biondi 2003]; ATP [Soulsby 2005, Rapacciuolo 2003, Sewer 2003, Alfthan 2004, Gardner 2004, Viste 2005, D'Souza 2005, Horner 2005, Zhang 2006, Lee 2004, Tian 2004, Howe 2005, Zhang 2004, Conran 2007, Humphries 2007, Borthwick 2007, Shemetov 2008, Taylor 2008, Kleiveland 2008, Larsen 2008, Islam 2008, Dammer 2008, Chatelier 2008, Farquhar 2008, Das 2008]; ATP [Dai 2008, Desiniotis 2010, Papa 2010]; ATP (binding mechanism) [Kuznetsov 2004]; ATP (PKA-Mg2+-ATP-substrate complex formation and effects on enzyme activity and stability, overview) [Cheng 2006]; cAMP (dependent) [Shemetov 2008, Taylor 2008, Kleiveland 2008, Larsen 2008, Islam 2008, Dammer 2008, Farquhar 2008, Das 2008, Dai 2008]
Metals and ions in Homo sapiens: Mg2+ [Soulsby 2005, Kuznetsov 2004, Sewer 2003, Alfthan 2004, Gardner 2004, Viste 2005, D'Souza 2005, Horner 2005, Zhang 2006, Lee 2004, Tian 2004, Zhang 2004, Humphries 2007]; Zn2+ [Zhang 2004]; in HeLa cells PKA activity follows a biphasic response to thiol oxidation, overview [Humphries 2007]; Mg2+ (PKA-Mg2+-ATP-substrate complex formation and effects on enzyme activity and stability, overview) [Cheng 2006]; Mg2+ (activates) [Gerlits 2013]
Activators (+) in Homo sapiens: 8-bromo-cAMP (activates) [Soulsby 2005]; forskolin induces enzyme activity [Soulsby 2005]; prostaglandin E1 (activates) [Soulsby 2005]; cAMP (dependent on) [Kuznetsov 2004, Rapacciuolo 2003, Piontek 2003, Alfthan 2004, Gardner 2004, D'Souza 2005, Horner 2005, Lee 2004, Tian 2004, Zhang 2004]; 8-CPT-cAMP (induces release of the active catalytic subunits from the PKA holoenzyme) [Orstavik 2005]; cAMP (induces release of the active catalytic subunits from the PKA holoenzyme) [Orstavik 2005]; beta-arrestin is not required for phosphorylation activity and receptor substrate endocytosis [Rapacciuolo 2003]; cAMP (intracellular amount is controlled by the stimulating steroid hormone adrenocorticotropin ACTH in the adrenal cortex increasing PKA enzyme activity, cAMP induces MKP-1 mRNA and protein expression) [Sewer 2003]; dibutyryl-cAMP (induces MKP-1 mRNA and protein expression in H295R cells) [Sewer 2003]; cAMP (dependent on, competitive to regulatory subunit RIalpha, at low concentration the activation of PKA type I, but not of PKA type II, by cAMP is accelerated by the peptide or protein substrate by increased dissociation of subunits Calpha and RIalpha, cAMP has low effect on RII/PKA type II, overview) [Viste 2005]; forskolin induces PKA activity [D'Souza 2005, Lee 2004]; cAMP (required for PKA activation) [Zhang 2006]; forskolin (forskolin specifically induces tau hyperphosphorylation by PKA at Ser214 resulting in increased phosphorylation at Ser199, Ser22, Ser396, and Ser404 in N2a/tau441 cells) [Zhang 2006]; mechanism, transitory activation of tau phosphorylation by PKA in Alzheimer's disease, effects of durative incubation with activators, overview [Zhang 2006]; cAMP [Conran 2007, Humphries 2007, Papa 2010]; 8-bromo-cAMP (stimulates) [Humphries 2007]; forskolin (stimulates the cAMP-dependent enzyme) [Humphries 2007]; isoproterenol (stimulates) [Humphries 2007]; under mild oxidizing conditions, or short exposure to oxidants, forskolin-stimulated PKA activity is enhanced [Humphries 2007]; Calcineurin (i.e. CaN, is important for the cAMP/PKA-dependent anx 2S100A10 complex formation) [Borthwick 2007]; activation loop phosphorylation at Thr197 regulates the enzyme's catalytic activity, molecular mechanism, classical molecular dynamics simulations and ab initio QM/MM calculations are carried out on the wild-type PKA-Mg2+- ATP-substrate complex and its dephosphorylated mutant, T197A, overview [Cheng 2006]; prostaglandin E2 (0.05 mM induce activity by elevation of cAMP levels) [Kleiveland 2008]
Activators (+) in Homo sapiens: 8-bromo-cAMP [Islam 2008, Farquhar 2008, Das 2008, Komal 2015]; Adrenocorticotropin (induces PKA activation) [Dammer 2008]; N6,2'-O-dibutyryladenosine 3',5'-cyclic phosphate (induces PKA activation) [Dammer 2008]; forskolin (0.01 mM) [Farquhar 2008, Dai 2008]; cAMP-response element-binding protein-binding protein/p300 (PKA coactivator) [Das 2008]; 8-bromo-cAMP (1 mM) [Dai 2008]
Inhibitors (-) in Homo sapiens: PKI (pseudo-substrate inhibitor) [Biondi 2003]; AdcAhxArg6 (i.e. adenosine 5'-carboxylic acid-6-aminohexanoic acid-L-arginine, peptide-nucleoside conjugate inhibitor, inhibition of the catalytic subunit, binding mechanism) [Kuznetsov 2004]; H-89 [Rapacciuolo 2003, D'Souza 2005, Das 2008, Dai 2008]; caveolae inhibitors inhibit the internalization of the beta-adrenergic receptor by PKA [Rapacciuolo 2003]; H-89 (selective, but not specific inhibitor of PKA) [Alfthan 2004]; H-89 (specific inhibitor) [Gardner 2004, Islam 2008]; myristoylated PKI (specific inhibitor) [Gardner 2004]; the regulatory subunits competitively inhibit the PKA kinase activity [Viste 2005]; H-89 (strong inhibition) [Lee 2004]; complete enzyme inhibition inhibits pseudopod formation and cell migration [Howe 2005]; no inhibition of catalytic subunit Cgamma by PKI [Zhang 2004]; pseudosubstrate peptides (IC50 values for inhibition of the regulatory subunits of PKA by endogenous inhibitors, overview) [Zhang 2004]; KT5720 [Conran 2007]; H89 [Humphries 2007]; PKA is inhibited by oxidation via either glutathionylation of Cys199 in the activation loop, or the formation of an internal disulfide bond between Cys199 and Cys343 [Humphries 2007]; STVHEILCKLSLEG (an acetylated peptide Ac1-14, but not the nonacetylated equivalent N1-14, inhibits PKA-dependent outwardly rectifying Cl- channels, ORCC, and CFTRmediated currents, the peptide sequence is equivalent to the S100A10 binding site on anx 2, it disrupts the anx S100A10/CTFR interaction) [Borthwick 2007]; PKA regulatory subunit Ialpha (pseudosubstrate inhibitor) [Taylor 2008]; PKI (pseudosubstrate inhibitor) [Taylor 2008]; RIIalpha subunit [Taylor 2008]; H-89 (PKA specific inhibitor) [Kleiveland 2008]; not inhibited by wortmannin [Kleiveland 2008]; adenosine 3',5'-cyclic phosphorothioate [Farquhar 2008]; H-89 (0.01 mM) [Farquhar 2008]; myristoylated protein kinase I (14-22) amide (specific PKA inhibitor) [Farquhar 2008]; protein kinase inhibitor peptide (PKI) [Farquhar 2008]; PKI [Das 2008]; KT-5720 [Dai 2008, Komal 2015]; H89 (a permeant inhibitor of PKA) [Papa 2010]; beta,gamma-methyleneadenosine 5'-triphosphate [Gerlits 2013]; N2-(6-([N2-(9-(4-[7-(2-ethoxy-2-oxoethyl)-7H-pyrrolo[2,3-d]pyrimidin-4-yl]piperazin-1-yl)-9-oxononanoyl)-D-arginyl]amino)hexanoyl)-D-argininamide i.e. ARC-2116, very weak bisubstrate inhibitor of PKAcalpha [Sormus 2019]; N2-(6-[(N-(9-oxo-9-[4-(7H-pyrrolo[2,3-d]pyrimidin-4-yl)piperazin-1-yl]nonanoyl)-D-alanyl)amino]hexanoyl)-D-arginyl-D-arginyl-D-arginyl-D-arginyl-D-arginyl-D-argininamide i.e. ARC-2123, photocaging of the tight-binding bisubstrate inhibitor of cAMP-dependent protein kinase (PKA) with a nitrodibenzofuran-based group fully abolishes its inhibitory potency [Sormus 2019]
Inhibitors (-) in Homo sapiens: N2-(6-[(N2-(9-oxo-9-[4-(7H-pyrrolo[2,3-d]pyrimidin-4-yl)piperazin-1-yl]nonanoyl)-D-arginyl)amino]hexanoyl)-D-argininamide i.e. ARC-1408 , photocaging of the tight-binding bisubstrate inhibitor of cAMP-dependent protein kinase (PKA) with a nitrodibenzofuran-based group fully abolishes its inhibitory potency [Sormus 2019]; N2-(6-[(N6-[1-(4,4-dimethyl-2,6-dioxocyclohexylidene)-3-methylbutyl]-N2-(9-oxo-9-[4-(7H-pyrrolo[2,3-d]pyrimidin-4-yl)piperazin-1-yl]nonanoyl)-D-lysyl)amino]hexanoyl)-D-argininamide i.e. ARC-2115, photocaging of the tight-binding bisubstrate inhibitor of cAMP-dependent protein kinase (PKA) with a nitrodibenzofuran-based group fully abolishes its inhibitory potency [Sormus 2019]; N2-(9-oxo-9-[4-(7H-pyrrolo[2,3-d]pyrimidin-4-yl)piperazin-1-yl]nonanoyl)-D-arginyl-D-arginyl-D-arginyl-D-arginyl-D-arginyl-D-arginyl-D-lysinamide i.e. ARC-1411, photocaging of the tight-binding bisubstrate inhibitor of cAMP-dependent protein kinase (PKA) with a nitrodibenzofuran-based group fully abolishes its inhibitory potency [Sormus 2019]; N2-[6-((N-[9-(4-(7-[(3-nitrodibenzo[b,d]furan-2-yl)methyl]-7H-pyrrolo[2,3-d]pyrimidin-4-yl)piperazin-1-yl)-9-oxononanoyl]-D-alanyl)amino)hexanoyl]-D-arginyl-D-arginyl-D-arginyl-D-arginyl-D-arginyl-D-argininamide i.e. ARC-2113, very weak bisubstrate inhibitor of PKAcalpha [Sormus 2019]; N6-[1-(4,4-dimethyl-2,6-dioxocyclohexylidene)-3-methylbutyl]-N2-(6-[(N2-(9-oxo-9-[4-(7H-pyrrolo[2,3-d]pyrimidin-4-yl)piperazin-1-yl]nonanoyl)-D-arginyl)amino]hexanoyl)-D-lysinamide i.e. ARC-2114, photocaging of the tight-binding bisubstrate inhibitor of cAMP-dependent protein kinase (PKA) with a nitrodibenzofuran-based group fully abolishes its inhibitory potency [Sormus 2019]; cAMP-dependent protein kinase inhibitor(5-24) (peptide substrate-competitive inhibitor) [Luzi 2018]; N-[2-(p-bromocinnamylamino)ethyl]-5-isoquinolinesulfonamide (i.e. H89, ATP-competitive inhibitor) [Luzi 2018]
Ki in Homo sapiens: inhibition kinetics for the catalytic subunit [Kuznetsov 2004]; 0.00013 mM for AdcAhxArg6 (pH 7.5, 30°C, recombinant catalytic subunit) [Kuznetsov 2004]; 0.0000037 mM for cAMP-dependent protein kinase inhibitor(5-24) (25°C, pH 7.4, wild-type enzyme) [Luzi 2018]; 0.0000255 mM for N-[2-(p-bromocinnamylamino)ethyl]-5-isoquinolinesulfonamide (25°C, pH 7.4, wild-type enzyme) [Luzi 2018]; 0.000278 mM for N-[2-(p-bromocinnamylamino)ethyl]-5-isoquinolinesulfonamide (25°C, pH 7.4, mutant enzyme L205R) [Luzi 2018]; 0.00125 mM for cAMP-dependent protein kinase inhibitor(5-24) (25°C, pH 7.4, mutant enzyme L205R) [Luzi 2018]
IC50 in Homo sapiens: 0.0000074 mM for cAMP-dependent protein kinase inhibitor(5-24) (25°C, pH 7.4, wild-type enzyme) [Luzi 2018]; 0.0000606 mM for N-[2-(p-bromocinnamylamino)ethyl]-5-isoquinolinesulfonamide (25°C, pH 7.4, mutant enzyme L205R) [Luzi 2018]; 0.0000633 mM for N-[2-(p-bromocinnamylamino)ethyl]-5-isoquinolinesulfonamide (25°C, pH 7.4, wild-type enzyme) [Luzi 2018]; 0.00187 mM for cAMP-dependent protein kinase inhibitor(5-24) (25°C, pH 7.4, mutant enzyme L205R) [Luzi 2018]

References:
[Agustin 2000] Agustin, J.T.; Wilkerson, C.G.; Witman, G.B. The unique catalytic subunit of sperm cAMP-dependent protein kinase is the product of an alternative Calpha mRNA expressed specifically in spermatogenic cells (2000), Mol. Biol. Cell, 11, 3031-3044.
[Desseyn 2000] Desseyn, J.L.; Burton, K.A.; McKnight, G.S. Expression of a nonmyristylated variant of the catalytic subunit of protein kinase A during male germ-cell development (2000), Proc. Natl. Acad. Sci. USA, 97, 6433-6438.
[Maldonado 1988] Maldonado, F.; Hanks, S.K. A cDNA clone encoding human cAMP-dependent protein kinase catalytic subunit C alpha (1988), Nucleic Acids Res., 16, 8189-8190.
[Beebe 1990] Beebe, S.J.; Oyen, O.; Sandberg, M.; Froysa, A.; Hansson, V.; Jahnsen, T. Molecular cloning of a tissue-specific protein kinase (C gamma) from human testis--representing a third isoform for the catalytic subunit of cAMP-dependent protein kinase (1990), Mol. Endocrinol., 4, 465-475.
[Reinton 1998] Reinton, N.; Haugen, T.B.; Orstavik, S.; Skalhegg, B.S.; Hansson, V.; Jahnsen, T.; Tasken, K. The gene encoding the C gamma catalytic subunit of cAMP-dependent protein kinase is a transcribed retroposon (1998), Genomics, 49, 290-297.
[Biondi 2003] Biondi, R.M.; Nebreda, A.R. Signalling specificity of Ser/Thr protein kinases through docking-site-mediated interactions (2003), Biochem. J., 372, 1-13.
[Soulsby 2005] Soulsby, M.D.; Wojcikiewicz, R.J.H. The type III inositol 1,4,5-trisphosphate receptor is phosphorylated by cAMP-dependent protein kinase at three sites (2005), Biochem. J., 392, 493-497.
[Kuznetsov 2004] Kuznetsov, A.; Uri, A.; Raidaru, G.; Jarv, J. Kinetic analysis of inhibition of cAMP-dependent protein kinase catalytic subunit by the peptide-nucleoside conjugate AdcAhxArg6 (2004), Bioorg. Chem., 32, 527-535.
[Orstavik 2005] Orstavik, S.; Funderud, A.; Hafte, T.T.; Eikvar, S.; Jahnsen, T.; Skalhegg, B.S. Identification and characterization of novel PKA holoenzymes in human T lymphocytes (2005), FEBS J., 272, 1559-1567.
[Rapacciuolo 2003] Rapacciuolo, A.; Suvarna, S.; Barki-Harrington, L.; Luttrell, L.M.; Cong, M.; Lefkowitz, R.J.; Rockman, H.A. Protein kinase A and G protein-coupled receptor kinase phosphorylation mediates beta-1 adrenergic receptor endocytosis through different pathways (2003), J. Biol. Chem., 278, 35403-35411.
[Piontek 2003] Piontek, J.; Brandt, R. Differential and regulated binding of cAMP-dependent protein kinase and protein kinase C isoenzymes to gravin in human model neurons: evidence that gravin provides a dynamic platform for the localization of kinases during neuronal development (2003), J. Biol. Chem., 278, 38970-38979.
[Sewer 2003] Sewer, M.B.; Waterman, M.R. cAMP-dependent protein kinase enhances CYP17 transcription via MKP-1 activation in H295R human adrenocortical cells (2003), J. Biol. Chem., 278, 8106-8111.
[Alfthan 2004] Alfthan, K.; Heiska, L.; Gronholm, M.; Renkema, G.H.; Carpen, O. Cyclic AMP-dependent protein kinase phosphorylates merlin at serine 518 independently of p21-activated kinase and promotes merlin-ezrin heterodimerization (2004), J. Biol. Chem., 279, 18559-18566.
[Gardner 2004] Gardner, L.A.; Delos Santos, N.M.; Matta, S.G.; Whitt, M.A.; Bahouth, S.W. Role of the cyclic AMP-dependent protein kinase in homologous resensitization of the beta1-adrenergic receptor (2004), J. Biol. Chem., 279, 21135-21143.
[Viste 2005] Viste, K.; Kopperud, R.K.; Christensen, A.E.; Doskeland, S.O. Substrate enhances the sensitivity of type I protein kinase a to cAMP (2005), J. Biol. Chem., 280, 13279-13284.
[D'Souza 2005] D'Souza, T.; Agarwal, R.; Morin, P.J. Phosphorylation of claudin-3 at threonine 192 by cAMP-dependent protein kinase regulates tight junction barrier function in ovarian cancer cells (2005), J. Biol. Chem., 280, 26233-26240.
[Horner 2005] Horner, T.J.; Osawa, S.; Schaller, M.D.; Weiss, E.R. Phosphorylation of GRK1 and GRK7 by cAMP-dependent protein kinase attenuates their enzymatic activities (2005), J. Biol. Chem., 280, 28241-28250.
[Zhang 2006] Zhang, Y.; Li, H.L.; Wang, D.L.; Liu, S.J.; Wang, J.Z. A transitory activation of protein kinase-A induces a sustained tau hyperphosphorylation at multiple sites in N2a cells-imply a new mechanism in Alzheimer pathology (2006), J. Neural Transm., 2, 1-11.
[Lee 2004] Lee, H.; Rezai-Zadeh, N.; Seto, E. Negative regulation of histone deacetylase 8 activity by cyclic AMP-dependent protein kinase A (2004), Mol. Cell. Biol., 24, 765-773.
[Tian 2004] Tian, L.; Coghill, L.S.; McClafferty, H.; MacDonald, S.H.; Antoni, F.A.; Ruth, P.; Knaus, H.G.; Shipston, M.J. Distinct stoichiometry of BKCa channel tetramer phosphorylation specifies channel activation and inhibition by cAMP-dependent protein kinase (2004), Proc. Natl. Acad. Sci. USA, 101, 11897-11902.
[Howe 2005] Howe, A.K.; Baldor, L.C.; Hogan, B.P. Spatial regulation of the cAMP-dependent protein kinase during chemotactic cell migration (2005), Proc. Natl. Acad. Sci. USA, 102, 14320-14325.
[Zhang 2004] Zhang, W.; Morris, G.Z.; Beebe, S.J. Characterization of the cAMP-dependent protein kinase catalytic subunit Cgamma expressed and purified from sf9 cells (2004), Protein Expr. Purif., 35, 156-169.
[Conran 2007] Conran, N.; Almeida, C.B.; Lanaro, C.; Ferreira, R.P.; Traina, F.; Saad, S.T.; Costa, F.F. Inhibition of caspase-dependent spontaneous apoptosis via a cAMP-protein kinase A dependent pathway in neutrophils from sickle cell disease patients (2007), Br. J. Haematol., 139, 148-158.
[Humphries 2007] Humphries, K.M.; Pennypacker, J.K.; Taylor, S.S. Redox regulation of cAMP-dependent protein kinase signaling: kinase versus phosphatase inactivation (2007), J. Biol. Chem., 282, 22072-22079.
[Borthwick 2007] Borthwick, L.A.; McGaw, J.; Conner, G.; Taylor, C.J.; Gerke, V.; Mehta, A.; Robson, L.; Muimo, R. The formation of the cAMP/protein kinase A-dependent annexin 2 S100A10 complex with cystic fibrosis conductance regulator protein (CFTR) regulates CFTR channel function (2007), Mol. Biol. Cell, 18, 3388-3397.
[Cheng 2006] Cheng, Y.; Zhang, Y.; McCammon, J.A. How does activation loop phosphorylation modulate catalytic activity in the cAMP-dependent protein kinase: a theoretical study (2006), Protein Sci., 15, 672-683.
[Shemetov 2008] Shemetov, A.A.; Seit-Nebi, A.S.; Bukach, O.V.; Gusev, N.B. Phosphorylation by cyclic AMP-dependent protein kinase inhibits chaperone-like activity of human HSP22 in vitro (2008), Biochemistry, 73, 200-208.
[Taylor 2008] Taylor, S.S.; Kim, C.; Cheng, C.Y.; Brown, S.H.; Wu, J.; Kannan, N. Signaling through cAMP and cAMP-dependent protein kinase: diverse strategies for drug design (2008), Biochim. Biophys. Acta, 1784, 16-26.
[Kleiveland 2008] Kleiveland, C.R.; Kassem, M.; Lea, T. Human mesenchymal stem cell proliferation is regulated by PGE2 through differential activation of cAMP-dependent protein kinase isoforms (2008), Exp. Cell Res., 314, 1831-1838.
[Larsen 2008] Larsen, A.C.; Kvissel, A.K.; Hafte, T.T.; Avellan, C.I.; Eikvar, S.; Rootwelt, T.; Orstavik, S.; Skalhegg, B.S. Inactive forms of the catalytic subunit of protein kinase A are expressed in the brain of higher primates (2008), FEBS J., 275, 250-262.
[Islam 2008] Islam, A.; Jones, H.; Hiroi, T.; Lam, J.; Zhang, J.; Moss, J.; Vaughan, M.; Levine, S.J. cAMP-dependent protein kinase A (PKA) signaling induces TNFR1 exosome-like vesicle release via anchoring of PKA regulatory subunit RIIbeta to BIG2 (2008), J. Biol. Chem., 283, 25364-25371.
[Dammer 2008] Dammer, E.B.; Sewer, M.B. Phosphorylation of CtBP1 by cAMP-dependent protein kinase modulates induction of CYP17 by stimulating partnering of CtBP1 and 2 (2008), J. Biol. Chem., 283, 6925-6934.
[Chatelier 2008] Chatelier, A.; Dahllund, L.; Eriksson, A.; Krupp, J.; Chahine, M. Biophysical properties of human Na v1.7 splice variants and their regulation by protein kinase A (2008), J. Neurophysiol., 99, 2241-2250.
[Farquhar 2008] Farquhar, M.J.; Harris, H.J.; Diskar, M.; Jones, S.; Mee, C.J.; Nielsen, S.U.; Brimacombe, C.L.; Molina, S.; Toms, G.L.; Maurel, P.; Howl, J.; Herberg, F.W.; van Ijzendoorn, S.C.; Balfe, P.; McKeating, J.A. Protein kinase A-dependent step(s) in hepatitis C virus entry and infectivity (2008), J. Virol., 82, 8797-8811.
[Das 2008] Das, P.; Ezashi, T.; Gupta, R.; Roberts, R.M. Combinatorial roles of protein kinase A, Ets2, and 3,5-cyclic-adenosine monophosphate response element-binding protein-binding protein/p300 in the transcriptional control of interferon-tau expression in a trophoblast cell line (2008), Mol. Endocrinol., 22, 331-343.
[Dai 2008] Dai, R.; Ali, M.K.; Lezcano, N.; Bergson, C. A crucial role for cAMP and protein kinase A in D1 dopamine receptor regulated intracellular calcium transients (2008), Neurosignals, 16, 112-123.
[Desiniotis 2010] Desiniotis, A.; Schaefer, G.; Klocker, H.; Eder, I.E. Enhanced antiproliferative and proapoptotic effects on prostate cancer cells by simultaneously inhibiting androgen receptor and cAMP-dependent protein kinase A (2010), Int. J. Cancer, 126, 775-789.
[Papa 2010] Papa, S.; Scacco, S.; De Rasmo, D.; Signorile, A.; Papa, F.; Panelli, D.; Nicastro, A.; Scaringi, R.; Santeramo, A.; Roca, E.; Trentadue, R.; Larizza, M. cAMP-dependent protein kinase regulates post-translational processing and expression of complex I subunits in mammalian cells (2010), Biochim. Biophys. Acta, 1797, 649-658.
[Gerlits 2013] Gerlits, O.; Waltman, M.J.; Taylor, S.; Langan, P.; Kovalevsky, A. Insights into the phosphoryl transfer catalyzed by cAMP-dependent protein kinase: an X-ray crystallographic study of complexes with various metals and peptide substrate SP20 (2013), Biochemistry, 52, 3721-3727.
[Huang 2016] Huang, S.; Li, Q.; Alberts, I.; Li, X. PRKX, a novel cAMP-dependent protein kinase member, plays an important role in development (2016), J. Cell. Biochem., 117, 566-573.
[Komal 2015] Komal, P.; Estakhr, J.; Kamran, M.; Renda, A.; Nashmi, R. cAMP-dependent protein kinase inhibits alpha7 nicotinic receptor activity in layer 1 cortical interneurons through activation of D1/D5 dopamine receptors (2015), J. Physiol., 593, 3513-3532.
[Liu 2015] Liu, Q.; Nguyen, E.; Doskeland, S.; Segal-Bendirdjian, E. cAMP-dependent protein kinase A (PKA)-mediated c-Myc degradation is dependent on the relative proportion of PKA-I and PKA-II isozymes (2015), Mol. Pharmacol., 88, 469-476.
[Sormus 2019] Sormus, T.; Lavogina, D.; Enkvist, E.; Uri, A.; Viht, K. Efficient photocaging of a tight-binding bisubstrate inhibitor of cAMP-dependent protein kinase (2019), Chem. Commun. (Camb.), 55, 11147-11150 .
[Luzi 2018] Luzi, N.M.; Lyons, C.E.; Peterson, D.L.; Ellis, K.C. Kinetics and inhibition studies of the L205R mutant of cAMP-dependent protein kinase involved in Cushings syndrome (2018), FEBS open bio, 8, 606-613 .
[Takahashi 2017] Takahashi, M.; Li, Y.; Dillon, T.J.; Stork, P.J. Phosphorylation of Rap1 by cAMP-dependent protein kinase (PKA) creates a binding site for KSR to sustain ERK activation by cAMP (2017), J. Biol. Chem., 292, 1449-1461 .
[Madsen 2016] Madsen, A.; Bjune, J.; Bjorkhaug, L.; Mellgren, G.; Sagen, J. The cAMP-dependent protein kinase downregulates glucose-6-phosphatase expression through RORalpha and SRC-2 coactivator transcriptional activity (2016), Mol. Cell. Endocrinol., 419, 92-101 .
[Soberg 2017] Soberg, K.; Moen, L.V.; Skalhegg, B.S.; Laerdahl, J.K. Evolution of the cAMP-dependent protein kinase (PKA) catalytic subunit isoforms (2017), PLoS ONE, 12, e0181091 .